GINsim logical model, repository karenunez/moDC_model_differentiation: Karen_MoDC_25Jan2021 (part 1 of 2)

Publication: PMID 8145033

Sallusto and Lazavecchia (1994) described for the first time a protocol enabling the differentiate human monocytes into dendritic cells (moDC)  in vitro, in the presence of granulocyte macrophage colony stimulating factor (CSF2) and interleukin 4 (IL4) [1].
This model integrates current data on the signaling pathways involved in this differentiation process, together with relevant transcription factor and chromatin mark ChIP-seq data
In particular, we consider novel putative regulatory interactions based on the prediction of TF binding sites in regulatory regions delineated with ChromHMM and public epigenomic ChIP-seq data) proximal to target genes, using the tool matrix-scan from the RSAT software suite [2] together with selected  transcriptional factor binding profiles from the JASPAR database [3]


Species
- CSF2: levels 0-1; fixed. Granulocyte-macrophage colony-stimulating factor [1] CSF2 stimulates the growth and differentiation of hematopoietic precursor cells from various lineages, including granulocytes, macrophages, eosinophils and erythrocytes. In 1994, Sallusto and Lazavecchia reported an in vitro protocol enabling the differentiation of human monocyte into dendritic cells  (moDC), in the presence of granulocyte macrophage colony stimulating factor (CSF2) and interleukin 4 (IL4) [2].
- IL4: levels 0-1; fixed. Interleukin-4 [1]. IL4 participates in several B cell activation process. It induces the expression of class II MHC molecules in resting B  cells. In 1994, Sallusto and Lazavecchia reported an in vitro protocol enabling the differentiation of human monocyte into dendritic cells  (moDC), in the presence of granulocyte macrophage colony stimulating factor (CSF2) and interleukin 4 (IL4) [2].
- CSF2R: levels 0-1. Granulocyte-macrophage colony-stimulating factor receptor [1]. Low affinity receptor for granulocyte-macrophage colony-stimulating factor.  Upon CSF2 binding, CSF2R induces the proliferation, differentiation, and functional activation of hematopoietic cells [1]. GM-CSFR contains two distinct subunits, a  specific-chain (GM CSFR; CD116) and a common chain, which is shared between the GM CSFR, the IL3 receptor, and the IL5 receptor. Signaling is initiated by the cytoplasmic tyrosine kinasejanus kinase 2 (JAK2), which then acts on various downstream proteins [2].
- IL4R: levels 0-1. Receptor for both interleukin 4, activating the JAK (1,3)-STAT (3,6) pathway [1]. Upon binding of  IL4,  the activation of the JAK-STAT pathway, enables the development of immature DCs [2].
- AhR: levels 0-1. Aryl hydrocarbon receptor [1]. Ligand-activated transcription factor that enables cells to adapt to changing conditions by sensing compounds from the environment, diet, microbiome and cellular metabolism, and which plays important roles in development, immunity and cancer. ERK inhibition upregulates AhR dependent transcription [2].
- AP1: levels 0-1. Transcription factor AP-1, which recognizes and binds to the enhancer heptamer motif 5'-TGA[CG]TCA-3' [1]. Macrophage specific H3K4me1 regions were characterized by a distinct motif composition, including GT box, an AP1 like motif, an E box element, the consensus PU.1 motif, a composite CEBP_bZIP element, and a NFKB motif [2].
- ATF1: levels 0-1. Cyclic AMP-dependent transcription factor ATF-1 [1].  ATF1 binds the cAMP response element (CRE) present in many viral and cellular promoters.  Using matrix-scan, we predicted STAT6  binding sites in the regulatory region of the ATF1 coding gene.
- BATF3: levels 0-1. Basic leucine zipper transcriptional factor ATF-like 3 [1] AP-1 family transcription factor that controls the differentiation of CD8+ thymic conventional dendritic cells in the immune system. KLF4 and BATF3 serve as critical transcription factors downstream of IRF8 to induce the differentiation of monocytes and DCs, respectively [2] Using matrix-scan, we predicted binding of USF1 and IRF8 in the regulatory region of the BATF3 coding gene.
- CEBPa: levels 0-1. CCAAT/enhancer-binding protein alpha [1], expressed in myeloid progenetors [2] .  IRF8 blocks the activity of CEBPa to suppress the neutrophil differentiation program [3].  CEBP transcription factors, and CEBPb in particular, have long been implicated in the regulation of monocyte macrophage differentiation, whereas CEBPa appears to be more important for the maturation of granulocytes. STAT5-mediated downregulation  [4]. Using matrix-scan, we predicted binding sites for CEBBa, FOXO1, and PU.1 in the regulatory region of the CEBPa gene.
- CEBPb: levels 0-1. CCAAT/enhancer-binding protein beta [1].  CEBP transcription factors, and CEBPb in particular, have long been implicated in the regulation of monocyte macrophage differentiation, whereas CEBPa appears to be more important for the maturation of granulocytes [1]. Macrophage specific H3K4me1 regions were characterized by a distinct motif composition, including GT box, an AP1 like motif, an E box element, the consensus PU.1 motif, a composite CEBP_bZIP element, and a NFKB motif [2]. C/EBPb almost always binds at C/EBPa binding sites and can rescue the formation of granulocytes in C/EBPalpha defici
- FOS: levels 0-1. Proto-oncogene c-Fos [1]. Nuclear phosphoprotein which together with JUN forms the  AP-1 complex.  Activated ERK stabilizes c-Fos [2].
- cMYC: levels 0-1. Myc proto-oncogene protein [1].  Transcription factor that binds DNA in a non-specific manner, but also specifically recognizes the core sequence 5'-CAC[GA]TG-3'.  Myc ctivates the transcription of growth-related genes. U0126 treatment significantly reduced the expression of wellknown targets of ERK (FOS, MYC, DUSP6) [2].
- CREB: levels 0-1. Cyclic AMP-responsive element-binding protein 1 [1].  Phosphorylation-dependent transcription factor that stimulates transcription upon binding to the DNA cAMP response element (CRE), a sequence present in many viral and cellular promoters. It has been reported that the phosphorylation of CREB is mediated by p38 and by ERK-1/2 [2].
- ELK4: levels 0-1. ETS domain-containing protein Elk-4 [1].  Rlk-4 is Involved in both transcriptional activation and repression.  Interaction with SIRT7 leads to recruitment and stabilization of SIRT7 at promoters, followed by deacetylation of histone H3 at 'Lys-18' (H3K18Ac) and subsequent transcriptional repression [1]. The expression of ELK4 is upregulated during human monocytic differentiation in vitro [2].
- FOXO1: levels 0-1. Forkhead box protein O1 [1].  Transcription factor that is the main target of insulin signaling and regulates metabolic homeostasis in response to oxidative stress [1].  Activated PKB regulates many targets, including the FOXO transcription factors, the TSC1 TSC2 complex, and the mTOR complex 1 (mTORC1) [2]. Using matrix-scan, we predicted binding sites for KLF4 and PU.1 in the regulatory region of the FOXO1 coding gene.
- IRF4: levels 0-1. Interferon regulatory factor 4 [1].  Transcriptional activator. Binds to the interferon-stimulated response element (ISRE) of the MHC class I promoter. Binds the immunoglobulin lambda light chain enhancer, together with PU.1 [1]. DCs were found to express IRF4 mRNA and protein constitutively, and STAT and NFkB transcription factors play an important role inregulating IRF4 expression in DCs [2,3].  The promoter of IRF4 contains several putative NF-kB binding sites [4]. Using matrix-scan, we predicted binding sites for AHR, IRF4, PU1, and STAT6 in the regulatory region of the IRF4 gene.
- IRF8: levels 0-1. Interferon regulatory factor 8 [1].  Transcription factor that specifically binds to the upstream regulatory region of type I interferon (IFN) and IFN-inducible MHC class I genes [1].   The differentiation of MO in vitro culture systems is multifaceted, integrating time-dependent signals delivered by GM-CSF and IL-4 and orchestrated by NCOR2 [2]. Introduction of KLF4 into an Irf8(-/-) myeloid progenitor cell line induced a subset of IRF8 target genes and caused partial monocyte differentiation [3]. Using matrix-scan, we predicted binding sites for KLF4 and PU1 in the regulatory region of the I
- KLF4: levels 0-1. Krueppel-like factor 4 [1]. PU.1 induced the KLF4 promoter 15 fold [2]. KLF4 and BATF3 serve as critical transcription factors downstream of IRF8 to induce the differentiation of monocytes and DCs, respectively [3,4]. Using matrix-scan, we predicted binding sites for AP1, NR4A1 and STAT5 in the regulatory region of the KLF4 gene.
- MAFB: levels 0-1. Transcription factor MafB [1].  Acting as a transcriptional activator or repressor, MAFB plays a pivotal role in regulating lineage-specific hematopoiesis by repressing ETS1-mediated transcription of erythroid-specific genes in myeloid cells [1].  PU1 in monocytes favors DC development at the expense of a macrophage fate by directly inhibiting expression of MAFB, suggesting that PU1 could be an important decision factor between DC and macrophage commitment [2]. MAFB gene silencing improved the differentiation potential of CD14+ cells into mDCs, increasing the percentage of mDCs by >75%.  Furth
- NFKB1_RelA: levels 0-1. Nuclear factor NF-kappa-B p105 subunit [1].  NFkB  complexes are formed by Rel like domain containing proteins RELA/p65, RELB, NFKB1/p105, NFKB1/p50, REL or NFKB2/p52. The heterodimeric p65-p50 complex appears to be most abundant.  NFkB activation is achieved through the IKK complex, which phosphorylates IkB [2, 3].
- NFKB2: levels 0-1. Nuclear factor NF-kappa-B p100 subunit [1].  NFkB is a pleiotropic transcription factor present in almost all cell types and is the endpoint of a series of signal transduction events that are initiated by a vast array of stimuli related to many biological processes such as inflammation, immunity, differentiation, cell growth, tumorigenesis and apoptosis [1]. GM CSF induced activation of STAT5 and canonical NFkB transcription factors increases the intrinsic immunogenicity of the DCs generated.  STAT5 activates NFKB2 by phosphorylation [2].
- NR4A1: levels 0-1. Nuclear receptor subfamily 4 group A member 1 [1,2].   Nr4a1 is required for the differentiation of the Ly6Clo monocyte.  In the absence of Nr4a1, this specific population of monocytes is arrested in the bone marrow, as shown in studies of Nr4a1−/− mice [3].
- PRDM1: levels 0-1. PR domain zinc finger protein 1 [1].  Transcription factor that mediates a transcriptional program in various innate and adaptive immune tissue-resident lymphocyte T cell types.  PRDM1 silencing significantly decreased moDC differentiation, while increasingthe proportion of moMacs [2]. Using matrix-scan, we predicted binding of IRF4 and KLF4 in the promoter region of PRDM1 coding gene.
- PU1: levels 0-2. Transcription factor PU.1 [1].  PU1 is a transcriptional activator involved in the differentiation of lymphoid and myeloid cells [2]. PU1 is necessary for all DC development because Sfpi1 homozygotic mutant neonates were shown to lack thymic DCs and to be unable to generate DCs in vitro in response to GMCSF [3]. An alternative mechanism may involve STAT6 [4].
- STAT3: levels 0-2. Signal transducer and transcription activator that mediates cellular responses to interleukins, KITLG/SCF, LEP and other growth factors [1]. SOCS proteins are themselves encoded by STAT target genes and thus provide a transcription dependent negative feedback mechanism [3]. lncDC bound directly to STAT3 in the cytoplasm, which promoted STAT3 phosphorylation on tyrosine705 by preventing STAT3 binding to and dephosphorylation by SHP1 [2,4].
- STAT5: levels 0-1. Signal transducer and activator of transcription 5A.  STAT5 carries out a dual function: signal transduction and activation of transcription [1]. STAT5 clearly contributes to GM CSF driven DC development [2].
- STAT6: levels 0-1. Signal transducer and activator of transcription 6 [1].  STAT6 carries out a dual function: signal transduction and activation of transcription.  It is involved in IL4/interleukin-4 and IL3/interleukin-3-mediated signaling [1]. The IL4 receptor (IL4R) signals the activation of the JAK3-STAT6 pathway through its common gamma chain, which leads to the development of immature DCs [2,3,4].
- USF1: levels 0-1. Upstream stimulatory factor  [1]1.  Transcription factor that binds to a symmetrical DNA sequence (E-boxes) (5'-CACGTG-3') that is found in a variety of viral and cellular promoters [1]. USF is involved in myeloid cell differentiation[2]. Using matrix-scan, we predicted binding sites for KLF4 and PU1 in the regulatory region of the USF1 coding gene.
- NCOR2: levels 0-1. Nuclear receptor corepressor 2 [1].  NCOR2 mMediates the transcriptional repression activity of some nuclear receptors by promoting chromatin condensation, thus preventing access of the basal transcription [1]. NCOR2 was identified as a key transcriptional hub linked to IL4 dependent differentiation of MOs [2]. Using matrix-scan, we predicted binding sites for AHR, IRF4 and STAT6 in the regulatory regio of the NCOR2 coding gene.
- JAK2: levels 0-1. Tyrosine-protein kinase JAK2 [1].  Non-receptor tyrosine kinase involved in various processes such as cell growth, development, differentiation or histone modifications. JAK2 mediates  signaling events essential for both innate and adaptive immunity [1]. Src kinases are recruited to BetaC by their SH2 domains that interact with phosphorylated Y612, Y695 and Y750 [2].  The STATs are primarily phosphorylated by JAK2.  PTP1B recognizes TYK2 on JAK2, but not on  JAK1, and can modulate signaling responses to IFNgamma and IFNalfa [3].
- Src: levels 0-1. Proto-oncogene tyrosine-protein kinase Src [1].  Non-receptor protein tyrosine kinase activated following engagement of many different classes of cellular receptors including immune response receptors, integrins and other adhesion receptors, receptor protein tyrosine kinases, G protein-coupled receptors as well as cytokine receptors [1]. Src kinases are recruited to BetaC by their SH2 domains that interact with phosphorylated Y612, Y695, and Y750.  The STATs are primarily phosphorylated by JAK2, but also by Src kinases [2].
- PI3K: levels 0-1. Phosphatidylinositol 4,5-bisphosphate 3-kinase catalytic subunit gamma isoform [1].  PI3K phosphorylates PtdIns(4,5)P2 (Phosphatidylinositol 4,5 bisphosphate) to generate phosphatidylinositol 3,4,5 trisphosphate (PIP3) [1].  Activity of PI3K is promoted by JAK2 mediated phosphorylation of p85 [2].
- PIP3: levels 0-1. Phosphatidylinositol (3,4,5) trisphosphate [1]. PIP3 is the product of the phosphorylation of phosphatidylinositol (4,5) bisphosphate (PIP2) by  class I phosphoinositide 3 kinases (PI3K).  It is a phospholipid that resides on the plasma membrane [1]. PI3K functions mainly through the generation of PIP3, an activity counteracted by phosphatases PTEN and SHIP [2].
- AKT: levels 0-1. RAC-alpha serine/threonine-protein kinase [1].  There are three closely related serine/threonine-protein kinases (AKT1, AKT2 and AKT3), which regulate  metabolism, proliferation, cell survival, growth and angiogenesis. PIP3 acts as a second messenger, regulating a large variety of downstream targets, including the protein kinase B (PKB; also called AKT) [2].
- PTEN: levels 0-1. Phosphatidylinositol 3,4,5 trisphosphate 3 phosphatase and dual-specificity protein phosphatase PTEN [1].  PTEN acts as a dual specificity protein phosphatase, dephosphorylating tyrosine, serine and threonine phosphorylated proteins. It is activated by MEK1 [2] A ternary complex between MEK1, MAGI1 and PTEN mediates the translocation of PTEN to the membrane and thereby regulates the concentration of PIP3 and AKT activation.  Both MEK1 and MAGI1 are necessary for complex formation, and PTEN will not bind to one component if the other is missing [3].
- MEK1: levels 0-1. Dual specificity mitogen-activated protein kinase kinase 1 (MAP2K1 or MEK1) [1]. Phosphorylation of MEK1 T292 relays a negative feedback within the ERK pathway and initiates the deactivation of the PIP3 AKT pathway through the membrane localization of MAGI PTEN, acting as a temporal switch for both cascades.  ERK regulates the binding of MEK1 to WW domain containing proteins and may negatively affect survival by promoting the membrane recruitment of PTEN in the context of the MEK1/MAGI1/PTEN complex [2].
- MAGI1: levels 0-1. Membrane associated guanylate kinase, WW and PDZ domain containing protein 1 [1].  MAGI1 presumably plays a role as scaffolding protein at cell-cell junctions and regulates acid-induced ASIC3 currents by modulating its expression at the cell surface [1]. MEK1 is essential for the formation of a complex containing MAGI1 and PTEN and for their membrane translocation upon growth factor stimulation. Mutation of the WW domains of MAGI1, in particular of WW2, strongly reduced MEK1 binding by a WW MAGI1 fragment or by full length MAGI1. A ternary complex involving MEK1, MAGI1, and PTEN, mediates the
- CLIP1: levels 0-1. CAP-Gly domain-containing linker protein 1 [1,2].  CLIP1 binds to the plus end of microtubules and regulates the dynamics of the microtubule cytoskeleton, promoting microtubule growth and microtubule bundling.  CLIP1 links cytoplasmic vesicles to microtubules and thereby plays an important role in intracellular vesicle trafficking, including macropinocytosis and endosome trafficking [1]. The microtubule plus-end protein CLIP-170 (also known as CLIP1) is a direct AMPK substrate [3].
- mTORC1: levels 0-1. Serine/threonine-protein kinase mTOR [1,2]. The mTOR complex 1 (MTORC1) belongs to a family of phosphatidylinositol kinase-related kinases.   These kinases mediate cellular responses to stresses such as DNA damage and nutrient deprivation.   MTORC1 acts as the target for the cell-cycle arrest and immunosuppressive effects of the FKBP12-rapamycin complex [1]. Activated PKB regulates mTORC1 [3].
- SHC_GRB2_mSOS: levels 0-1. Complex involving SHC, GRB2 and mSOS. The main MAPK pathway activated by the GM CSF receptor is the MEK/ERK pathway.  The recruitment of mSOS to the SHC GRB2 complex enables mSOS to catalyze RAS activation [1].
- RAS: levels 0-1. GTPase KRas [1].  Ras proteins bind GTP and possess intrinsic GTPase activity) [1]. The main MAPK pathway activated by the GM CSF receptor is the MEK/ERK pathway.  The recruitment of mSOS to the SHC GRB2 complex enables mSOS to catalyze RAS activation. Formation of active GTP bound RAS from inactive GDP bound RAS leads to the successive activation of RAF, MEK, and ERK [2].
- RAF: levels 0-1. RAF proto-oncogene serine, threonine-protein kinase [1].  RAF acts as a regulatory link between the membrane-associated Ras GTPases and the MAPK ERK cascade, and  functions as a switch determining cell fate decisions including proliferation, differentiation, apoptosis, survival and oncogenic transformation [2].
- ERK: levels 0-1. Mitogen-activated protein kinase 3 [1].  ERK is an essential component of the MAP kinase signal transduction pathway.  MAPK1/ERK2 and MAPK3/ERK1 are the 2 MAPKs which play an important role in the MAPK/ERK cascade.  DUSP6 Inactivates MAP kinases, with a specificity for the ERK family [2,3].
- JUN: levels 0-1. Proto-oncogene c-Jun [1]. Nuclear phosphoprotein which together with FOS forms AP-1 complex.  In response to growth factors, ERK-1/2, c-Jun NH2-terminal kinase 1 (JNK-1), and p38 are activated [2].
- JNK: levels 0-1. Jun N-Terminal Kinase [1].  Extracellular stimuli such as proinflammatory cytokines or physical stress stimulate the stress-activated protein kinase/c-Jun N-terminal kinase (SAP/JNK) signaling pathway [2,3].
- TAU: levels 0-1. Microtubule-associated protein tau [1,2].  TAU promotes microtubule assembly and stability.  The C-terminus binds axonal microtubules while the N-terminus binds neural plasma membrane components, suggesting that tau functions as a linker protein between both [1]. ERK regulated TAU phosphorylation [3].
- CPLA2: levels 0-1. Cytosolic phospholipase A2 [1].  CPLA2 has primarily calcium-dependent phospholipase and lysophospholipase activities, with a major role in membrane lipid remodeling and biosynthesis of lipid mediators of the inflammatory response [1,2]. CPLA2 is downregulated when ERk is inhactive [3].
- FLT3: levels 0-1. Receptor-type tyrosine-protein kinase FLT3 [1].  FLT3 acts as cell-surface receptor for the cytokine FLT3LG and regulates differentiation, proliferation and survival of hematopoietic progenitor cells and of dendritic cells.  PU1 directly regulated Flt3 expression in DCs and their precursors in a dose-dependent manner [2].
- GSK3B: levels 0-1. Glycogen synthase kinase-3 beta [1].  GSK3B is negatively regulated by AKT dependent phosphorylation and is  required to avoid human monocyte to macrophage differentiationin monocyte derived DC differentiation cultures [2].
- IKK: levels 0-1. Inhibitor of nuclear factor kappa-B kinase, involving two subunits A and B [1,2]. Serine kinase that plays an essential role in the NF-kappa-B signaling pathway which is activated by multiple stimuli such as inflammatory cytokines, bacterial or viral products, DNA damages or other cellular stresses.  IKKA and IKKB act as parts of the canonical IKK complex in the conventional pathway of NF-kappa-B activation and phosphorylates inhibitors of NF-kappa-B on serine residues. GM CSF induced canonical NFkB activation is scrucial to ensure differentiation and survival of DC precursors [1].
- JAK3: levels 0-1. Tyrosine-protein kinase JAK3 [1].  JAK3 mediates essential signaling events in both innate and adaptive immunity. The IL4 receptor (IL4R) signals the activation of the JAK3-STAT6 pathway through its common gamma chain, which leads to the development of immature DCs [2].
- JAK1: levels 0-1. Tyrosine-protein kinase JAK1 [1] IL4R signal transduction is initiated by receptor-associated kinases, i.e. a member of JAK family, including JAK1 [2].
- SHP1: levels 0-1. Tyrosine-protein phosphatase non-receptor type 6 [1].  SHP1 modulates signaling by tyrosine phosphorylated cell surface receptors such as KIT and the EGF receptor/EGFR.  The SH2 region interacts with other cellular components to modulate its own phosphatase activity against interacting substrates. LncDC promotes STAT3 phosphorylation via inhibiting the action of Src homology region 2 domain containing phosphatase 1 (SHP1) [2].
- CIITA: levels 0-1. MHC class II transactivator [1].  CIITA is essential for transcriptional activity of the HLA class II promoter, via the proximal promoter. No DNA binding of in vitro translated CIITA was detected.  CIITA may act in a coactivator-like fashion through protein-protein interactions by contacting factors binding to the proximal MHC class II promoter, to elements of the transcription machinery, or both [1]. STAT5 promotes the expression of CIITA [2].
- ITGAX: levels 0-1. Integrin alpha-X [1].  ITGAX is a receptor for fibrinogen and a moDC marker [2,3,5,6]. It mediates cell-cell interaction during inflammatory responses. It is especially important for monocyte adhesion and chemotaxis. PU1 transactivates the Itgax promoter via direct binding to the cis element on the gene in DCs and through gene regulation of a partner molecule, IRF4, which transactivates the Itgax gene in a synergistic manner with PU1 [4]. Using matrix-scan, we predicted binding sites for IRF4, PU.1 and PRDM1 in the regulatory region of the ITGAX coding gene.
- LnC_DC: levels 0-1. Long non coding RNA espressed in DCs [1,2].  This lncRNA lncDC regulates differentiation of dendritic cells (DCs), the most potent antigen-presenting cells of the immune system  [1]. lncDC binds directly to STAT3 in the cytoplasm, which promoted STAT3 phosphorylation on tyrosine705 by preventing STAT3 binding to and dephosphorylation by SHP1 [3]. PU1 directs lncDC expression in human cDCs [4]. Using matrix-scan, we predicted binding sites for IRF4 and STAT5 in the regulatory region of the LnC-DC gene.
- IL4_gene: levels 0-1. Gene encoding Interleukin-4 [1]. IL4 gene is regulated by STAT6 [2].
- DUOX1: levels 0-1. Dual oxidase 1 [1].  DUOX1 generates hydrogen peroxide which is required for the activity of thyroid peroxidase/TPO and lactoperoxidase/LPO [1].  STAT6 did interacts specifically with DC-specific genes, including DUOX1 and SLAMF1, during DC differentiation [2]. Using matrix-scan, we predicted binding sites for IRF4 and PU1 in the regulatory region of the DUOX1 coding gene.
- SLAMF1: levels 0-1. Signaling lymphocytic activation molecule [1].  SLAM receptors triggered by homo- or heterotypic cell-cell interactions are modulating the activation and differentiation of a wide variety of immune cells and are involved in the regulation and interconnection of both innate and adaptive immune response [1].  STAT6 interacts specifically with DC-specific genes, incluing  DUOX1 and SLAMF1, duing DC differentiation [2].  IRF4 and STAT6 bind to SLAMF1 promoter and regulate its activity [3]. Using matrix-scan, we predicted binding sites for IRF4 and ELK4 in the regulatory region of the SLAMF1 coding